Caption: A model depicting the cooperation between PP2B and PP1α to dephosphorylate Cdk9 T-loop and release P-TEFb from 7SK snRNP for transcription in response to Ca2+signaling. UV/HMBA triggers Ca2+ influx through the L-type Ca2+ channels (LTCC) in the plasma membrane. Coupled to Ca2+ entry, activation of calmodulin (CaM) results in the nuclear import of activated PP2B, which targets a yet-to-be identified component of 7SK snRNP (indicated by a question mark [?]; the depiction of HEXIM1 as a target is purely hypothetical) and alters the conformation of the complex. This facilitates the dephosphorylation of Cdk9 at T186 by PP1α, which is activated by UV/HMBA via a separate, as-yet-undefined signaling pathway. As a result of the sequential and cooperative actions of PP2B and PP1α, P-TEFb is released from 7SK snRNP. This process is blocked at various stages by the indicated pharmacological inhibitors. The released, unphosphorylated P-TEFb is transferred to Brd4, which recruits it to the PIC. After the synthesis of a short RNA, Cdk9 is rephosphorylated at T186 by an unknown kinase to become transcriptionally active. Upon completion of transcription, the excess amount of active, pT186-containing P-TEFb is reassembled into 7SK snRNP to maintain a functional equilibrium for optimal growth.
Paper: PP2B and PP1α cooperatively disrupt 7SK snRNP to release P-TEFb for transcription in response to Ca2+ signaling. Ruichuan Chen, et al. Genes Dev. 2008 May 15;22(10):1356-1368. PMC2377190, F7
Pathway figure: A model depicting the cooperation between PP2B and PP1A to dephosphorylate Cdk9 T-loop and release P-TEFb from 7SK snRNP for transcription in response to Ca2+signaling
